EC 1.5.1.42: FMN reductase (NADH)

Reaction catalysed:
- FMNH2 + NAD(+) = FMN + NADH + 2 H(+)
Other names: NADH-dependent FMN reductase
Comments:
- The enzyme often forms a two-component system with monooxygenases.
- Unlike EC 1.5.1.38 and EC 1.5.1.39, this enzyme has a strong preference for NADH over NADPH, although some activity with the latter is observed.
- While FMN is the preferred substrate, FAD can also be used with much lower activity.
Class: Oxidoreductases (EC 1.-.-.-) > Acting on the CH-NH group of donors (EC 1.5.-.-) > With NAD(+) or NADP(+) as acceptor (EC 1.5.1.-)
Rhea reactions: FMNH2 + NAD(+) = FMN + NADH + 2 H(+) (RHEA:21620)
Pathways recorded on its proteins:
- Sulfur metabolism; dibenzothiophene degradation (4)
- Antibiotic biosynthesis (1)

Swiss-Prot proteins (76 in 70 organisms):
- Acinetobacter baylyi (strain ATCC 33305 / BD413 / ADP1): rutF (Q6FFZ4)
- Agrobacterium fabrum (strain C58 / ATCC 33970) (Agrobacterium tumefaciens (strain C58)): rutF (A9CHR3), smoA (Q7CS24)
- Aminobacter aminovorans (Chelatobacter heintzii): ntaB (P54990)
- Ancylobacter novellus (strain ATCC 8093 / DSM 506 / JCM 20403 / CCM 1077 / IAM 12100 / NBRC 12443 / NCIMB 10456) (Starkeya novella): rutF (D7A989)
- Bradyrhizobium diazoefficiens (strain JCM 10833 / BCRC 13528 / IAM 13628 / NBRC 14792 / USDA 110): rutF (Q89Q06)
- Cronobacter sakazakii (strain ATCC BAA-894) (Enterobacter sakazakii): rutF (A7MFX8)
- Cronobacter turicensis (strain DSM 18703 / CCUG 55852 / LMG 23827 / z3032): rutF (C9Y0S2)
- Devosia riboflavina: JP75_10515 (A0A087M356)
- Enterobacter cloacae subsp. cloacae (strain ATCC 13047 / DSM 30054 / NBRC 13535 / NCTC 10005 / WDCM 00083 / NCDC 279-56): rutF (D5CE37)
- Enterobacter sp. (strain 638): rutF (A4W920)
- Escherichia coli (strain 55989 / EAEC): rutF (B7LFB7)
- Escherichia coli (strain ATCC 33849 / DSM 4235 / NCIMB 12045 / K12 / DH1): rutF (C9QZ69)
- Escherichia coli (strain ATCC 8739 / DSM 1576 / NBRC 3972 / NCIMB 8545 / WDCM 00012 / Crooks): rutF (B1IV90)
- Escherichia coli (strain B / BL21-DE3): rutF (C6EHK0)
- Escherichia coli (strain B / REL606): rutF (C6UFB8)
- Escherichia coli (strain K12 / DH10B): rutF (B1X9C8)
- Escherichia coli (strain K12 / MC4100 / BW2952): rutF (C4ZQD5)
- Escherichia coli (strain K12): rutF (P75893)
- Escherichia coli (strain SE11): rutF (B6I983)
- Escherichia coli (strain SMS-3-5 / SECEC): rutF (B1LIZ8)
- Escherichia coli (strain UTI89 / UPEC): rutF (Q1RDL0)
- Escherichia coli O103:H2 (strain 12009 / EHEC): rutF (C8U5G9)
- Escherichia coli O111:H- (strain 11128 / EHEC): rutF (C8UMM3)
- Escherichia coli O127:H6 (strain E2348/69 / EPEC): rutF (B7UNZ0)
- Escherichia coli O139:H28 (strain E24377A / ETEC): rutF (A7ZKB2)
- Escherichia coli O150:H5 (strain SE15): rutF (D2NGI4)
- Escherichia coli O157:H7: rutF (Q8XAV0)
- Escherichia coli O157:H7 (strain EC4115 / EHEC): rutF (B5YU49)
- Escherichia coli O157:H7 (strain TW14359 / EHEC): rutF (C6UPM9)
- Escherichia coli O17:K52:H18 (strain UMN026 / ExPEC): rutF (B7N3G3)
- Escherichia coli O18:K1:H7 (strain IHE3034 / ExPEC): rutF (D5CZG7)
- Escherichia coli O1:K1 / APEC: rutF (A1A9R2)
- Escherichia coli O26:H11 (strain 11368 / EHEC): rutF (C8TNB7)
- Escherichia coli O44:H18 (strain 042 / EAEC): rutF (D3H120)
- Escherichia coli O45:K1 (strain S88 / ExPEC): rutF (B7MIF4)
- Escherichia coli O55:H7 (strain CB9615 / EPEC): rutF (D3QPK0)
- Escherichia coli O6:H1 (strain CFT073 / ATCC 700928 / UPEC): rutF (Q8FJ45)
- Escherichia coli O6:K15:H31 (strain 536 / UPEC): rutF (Q0TJ60)
- Escherichia coli O7:K1 (strain IAI39 / ExPEC): rutF (B7NLB9)
- Escherichia coli O8 (strain IAI1): rutF (B7M8Z2)
- Escherichia coli O81 (strain ED1a): rutF (B7MQ18)
- Escherichia coli O9:H4 (strain HS): rutF (A7ZYW2)
- Klebsiella pneumoniae subsp. pneumoniae (strain ATCC 700721 / MGH 78578): rutF (A6T797)
- Klebsiella variicola (strain 342) (Klebsiella pneumoniae): rutF (B5XXN5)
- Klebsiella variicola (strain At-22): rutF (D3RKL5)
- Methylorubrum extorquens (strain ATCC 14718 / DSM 1338 / JCM 2805 / NCIMB 9133 / AM1) (Methylobacterium extorquens): rutF (C5B0U5)
- Methylorubrum extorquens (strain CM4 / NCIMB 13688) (Methylobacterium extorquens): rutF1 (B7KWT3), rutF2 (B7KT53)
- Methylorubrum extorquens (strain DSM 6343 / CIP 106787 / DM4) (Methylobacterium extorquens): rutF (C7CM32)
- Methylorubrum extorquens (strain PA1) (Methylobacterium extorquens): rutF1 (A9W3H7), rutF2 (A9W6X8)
- Methylorubrum populi (strain ATCC BAA-705 / NCIMB 13946 / BJ001) (Methylobacterium populi): rutF (B1ZB19)
- Mycolicibacterium goodii (Mycobacterium goodii): dszD (B6CDL6)
- Pantoea ananatis (strain LMG 20103): rutF (D4GEU9)
- Pseudomonas fluorescens (strain Pf0-1): sfnF (Q3K9A2)
- Pseudomonas putida (Arthrobacter siderocapsulatus): M4YFG7, sfnE (Q845S9), sfnF (Q65YX0)
- Pseudomonas savastanoi pv. phaseolicola (strain 1448A / Race 6) (Pseudomonas syringae pv. phaseolicola (strain 1448A / Race 6)): rutF (Q48MQ8)
- Pseudomonas syringae pv. syringae (strain B728a): rutF (Q4ZXS1)
- Rhizobium rhizogenes (strain K84 / ATCC BAA-868) (Agrobacterium radiobacter): rutF1 (B9J8R4), rutF2 (B9JLT5)
- Rhodococcus erythropolis (Arthrobacter picolinophilus): dszD (P0DW80)
- Rhodococcus erythropolis (strain XP): dszD (Q6Q0M6)
- Rhodococcus qingshengii: dszD (O68503)
- Serratia proteamaculans (strain 568): rutF (A8GCT2)
- Shigella dysenteriae serotype 1 (strain Sd197): rutF (Q32HQ4)
- Shigella flexneri: rutF (Q83LK9)
- Shigella flexneri serotype 5b (strain 8401): rutF (Q0T627)
- Shigella flexneri serotype X (strain 2002017): rutF (D2AC38)
- Shigella sonnei (strain Ss046): rutF (Q3Z3A6)
- Streptomyces nodosus subsp. asukaensis: asuE2 (D7P5W0)
- Stutzerimonas stutzeri (strain A1501) (Pseudomonas stutzeri): rutF (A4VQH9)
- Variovorax paradoxus (strain S110): rutF (C5CN84)
- Yersinia enterocolitica serotype O:8 / biotype 1B (strain NCTC 13174 / 8081): rutF (A1JMW4)
